A mathematical model

Component S
  values: S = 0.5
  d(S)/dtime = rs * S * (1 - u * 1 + beta * epsilon_s * u / 1) + alpha * u * rs * S / 1 * (1 - epsilon_s) - phi * S * 1
Component M
  values: M = 0.5
  d(M)/dtime = rm * M * (1 - u / 1 + beta * epsilon_m * u / 1) + alpha * u * rm * M / 1 * (1 - epsilon_m) - phi * M * 1
Component phi
  phi = S * rs / 1 * (1 - u / 1 * (1 - beta * epsilon_s / 1 - alpha / 1 * (1 - epsilon_s / 1))) + M * rm / 1 * (1 - u / 1 * (1 - beta * epsilon_m / 1 - alpha / 1 * (1 - epsilon_m / 1)))
  growth_rate = (rs + rm) * (1 - a / 1)
Component kinetic_parameters
  values: alpha = 0.1 first order rate constant, u = 0.07 first order rate constant, beta = 0.2 first order rate constant, rm = 1.3 first order rate constant, epsilon_m = 0.1 first order rate constant, rs = 1 first order rate constant, epsilon_s = 0.99 first order rate constant, a = 0.5 first order rate constant

This is Evolutionary dynamics of mutator phenotypes in cancer: implications for chemotherapy (CellML model, repository ModelEngineering/ExplorerSB).

Publication: PMID 14583456

This is the CellML description of the simple version of the model detailed in the paper. The model runs in both OpenCell and COR and the units are consistent, however it does not reproduce the correct published results as some of the parameter values are unknown.
ABSTRACT: Genetic instability is a central characteristic of cancers. However, the selective forces responsible for the emergence of genetic instability are not clear. We use mathematical models to determine the conditions under which selection favors instability, and when stable cells are advantageous. We take into account the processes of DNA damage, repair, cell cycle arrest, mutation, and death. We find that the rate of DNA damage can play a major role in this context. In particular, an increase in the rate of DNA damage can reverse the relative fitness of stable and unstable cells. In terms of cancer progression, we find the following results. If cells have intact apoptotic responses, stable cells prevail if the DNA hit rate is low. A high DNA hit rate can result in the selection of genetically unstable cells. This has implications for the induction of tumors by carcinogens. On the other hand, if cells are characterized by impaired apoptosis, we observe the opposite. Genetic instability is selected for if the DNA hit rate is low. A high DNA hit rate can select against instability and result in the persistence of stable cells. We propose that chemotherapy can be used to reverse the relative fitness of stable and unstable cells, such that unstable cells are the inferior competitors. This could result in the competitive exclusion of progressing cancer cells.
The original paper reference is cited below:
Evolutionary dynamics of mutator phenotypes in cancer: implications for chemotherapy, Natalia L. Komarova and Dominik Wodarz, 2003,Cancer Research, 63, 6635-6642. PubMed ID: 14583456